# 5-hydroxy-L-tryptophan:oxygen 2,3-dioxygenase (indole-decyclizing)
KEGG reaction R02702

Equation
5-Hydroxy-L-tryptophan + Oxygen <=> 5-Hydroxy-N-formylkynurenine

Compounds
* Oxygen (C00007, O2)
* 5-Hydroxy-L-tryptophan (C00643, C11H12N2O3)
* 5-Hydroxy-N-formylkynurenine (C05648, C11H12N2O5)

Substrate-product pairs
* 5-Hydroxy-L-tryptophan / 5-Hydroxy-N-formylkynurenine (RC00356)

Pathways
* Tryptophan metabolism (map00380)
* Metabolic pathways (map01100)

Enzymes
* indoleamine 2,3-dioxygenase (EC 1.13.11.52)

Orthologs
* indoleamine 2,3-dioxygenase (IDO, INDO, K00463): human IDO2, IDO1; budding yeast BNA2
